Developmental signaling pathways regulating osteoblast differentiation
Impact of Different Cell Types on the Osteogenic Differentiation Process of Mesenchymal Stem Cells. Zixin Wang, et al. Stem Cells Int. 2025;2025(NA). PMC11842143, F1

Developmental signaling pathways regulating osteoblast differentiation. Various signaling pathways function in a coordinated manner to ensure appropriate bone development and repair. (a) When mesenchymal progenitor (MP) cells express SOX9+, it indicates their commitment to the osteochondroprogenitor lineage differentiation. Indian hedgehog (IHH) binds to smoothened homologue (SMO), preventing the cleavage of GLI3 into the GLI3 repressor (GLI3R) while simultaneously activating the GLI2 activator (GLI2A), which subsequently leads to the expression of SOX9 and Runt-related transcription factor 2 (Runx2) in osteochondroprogenitor cells. (b) The Notch signaling pathway serves as a negative regulator of osteoblast differentiation. The binding of Notch to Jagged (JAG) or Delta-like proteins (DLLs) induces the proteolytic cleavage of Notch, allowing the Notch intracellular domain (NICD) to interact with RBPJ and Mastermind-like protein 1 (MAML1). This interaction subsequently affects downstream targets, including Hairy and Enhancer of Split (Hes) and Hes-related proteins with the YRPW motif (Hey), ultimately leading to the inhibition of osteoblast differentiation. (c) The canonical Wnt signaling pathway acts as a positive regulator of osteoblast differentiation. The binding of Wnt ligands to low-density lipoprotein receptor-related protein 5 (LRP5) or low-density lipoprotein receptor-related protein 6 (LRP6) and Frizzled (FZD) leads to the accumulation of β-catenin, facilitating its translocation to the nucleus. This translocation influences the expression of genes such as Runx2 and osterix (OSX), indicating that the cells begin to transition toward mature osteoblasts. (d) Bone morphogenetic protein (BMP) signaling pathway also serves as a positive regulator of osteoblast differentiation. The binding of BMP-2 or BMP4 to bone morphogenetic protein receptors (BMPR-I and BMPR-II) leads to the phosphorylation of Smad1, Smad5, or Smad8. Subsequently, these phosphorylated Smads form a complex with Smad4 and translocate to the nucleus, where they regulate gene expression, facilitating the transition of Runx2+OSX+ cells into mature osteoblasts. (e) Fibroblast growth factor (FGF) signaling pathway regulates the proliferation of preosteoblasts, osteoblast differentiation, and the function of mature osteoblasts. FGF binds to cell surface tyrosine kinase FGF receptors (FGFR1–FGFR4), triggering the activation of a cascade of signaling pathways, including MAPK, PI3K, STAT1, and protein kinase C (PKC). PS, presenilin; PTCH1, patched homologue 1. From a study by Salhotra et al. [9]

Candidate Homo sapiens genes, from OCR of the figure and alias matching: BMP2, BMP4, PGF, SMO, LRP5, LRP6, CTNNB1, RBPJ, SMAD1, SMAD5, HEY, SMAD4, SOX9, RUNX2
